PF‐06526290
Type: synthetic organic

Targets:
Nav1.3 [SCN3A] (gating inhibitor, inhibition; pEC50 9.0; human; PMID 29791744)
Nav1.7 [SCN9A] (gating inhibitor, inhibition; pEC50 9.6; human; PMID 29791744)